MNXR182667: RXN0-5244.c.chlamyexp.CPD-9958_UBIQUINONE-10

Reaction: ubiquinol-10 (MNXM1108515) = ubiquinone-10 (MNXM1364539)
Not balanced or not checked.
Compounds:
- ubiquinol-10 (MNXM1108515; chebi:64183), C59H92O4, charge 0, SMILES COC1=C(O)C(C)=C(C/C=C(\C)CC/C=C(\C)CC/C=C(\C)CC/C=C(\C)CC/C=C(\C)CC/C=C(\C)CC/C=C(\C)CC/C=C(\C)CC/C=C(\C)CCC=C(C)C)C(O)=C1OC
- ubiquinone-10 (MNXM1364539; chebi:46245), C59H90O4, charge 0, SMILES COC1=C(OC)C(=O)C(C/C=C(\C)CC/C=C(\C)CC/C=C(\C)CC/C=C(\C)CC/C=C(\C)CC/C=C(\C)CC/C=C(\C)CC/C=C(\C)CC/C=C(\C)CCC=C(C)C)=C(C)C1=O

The same reaction in each source database:
- ModelSEED rxn38985 (RXN0-5244.c.chlamyexp.CPD-9958_UBIQUINONE-10): 2 H+ + Ubidecarenone = ubiquinol(10)
